Geranylgeranyl diphosphate (cpd00289) in ModelSEED biochemistry

formula C20H33O7P2, charge -3, mass 448.0; SMILES CC(C)=CCC/C(C)=C/CC/C(C)=C/CC/C(C)=C/COP(=O)([O-])OP(=O)([O-])[O-]; InChIKey OINNEUNVOZHBOX-QIRCYJPOSA-K

Synonyms: (2E,6E,10E)-3,7,11,15-Tetramethylhexadeca-2,6,10,14-tetraen-1-yl diphosphate; (2E,6E,10E)-3,7,11,15-tetramethylhexadeca-2,6,10,14-tetraen-1-yl diphosphate; (2E,6E,10E)-geranylgeranyl diphosphate; 2-trans,6-trans,10-trans-geranylgeranyl diphosphate; GGPP; Geranylgeranyl pyrophosphate; all-trans-geranyl-geranyl-pp; all-trans-geranylgeranyl diphosphate

KEGG C00353; MetaCyc GERANYLGERANYL-PP; ChEBI 58756; BiGG ggdp

Formed in:
- Isopentenyldiphosphate + Farnesyldiphosphate => PPi + Geranylgeranyl diphosphate (rxn01486, EC 2.5.1.29)
- Cembrene => Geranylgeranyl diphosphate (rxn04194)
- mql7 + Q <=> Isopentenyldiphosphate + Geranylgeranyl diphosphate + RING (rxn06289)
- Phytoene => Geranylgeranyl diphosphate (rxn07706, EC 2.5.1.-, 2.5.1.32)
- CTP + (2E,6E,10E)-geranylgeranyl monophosphate <=> CDP + Geranylgeranyl diphosphate (rxn22003, EC 2.7.4.-)
- 2 H+ + Phytoene => 2 Geranylgeranyl diphosphate (rxn31537)
- Geranylgeranyl diphosphate [inside] <=> Geranylgeranyl diphosphate [outside] (rxn32719)
- Isopentenyldiphosphate + trans trans farnesyl dipho <=> PPi + Geranylgeranyl diphosphate (rxn34024, EC 2.5.1.29)
- H2O [inside] + ATP [inside] + Geranylgeranyl diphosphate [inside] => ADP [inside] + Phosphate [inside] + H+ [inside] + Geranylgeranyl diphosphate [outside] (rxn37988, EC 3.6.3.1)
- Phytyl diphosphate + 3 Sulfur-Acceptors <=> 6 H+ + Geranylgeranyl diphosphate + 3 Donor-H2 (rxn55672)
Consumed in:
- 3 NADPH + 3 H+ + Geranylgeranyl diphosphate => 3 NADP + Phytyl diphosphate (rxn01487, EC 1.3.1.83)
- Geranylgeranyl diphosphate => PPi + Casbene (rxn01488, EC 4.2.3.8)
- 2 Geranylgeranyl diphosphate => PPi + Prephytoene diphosphate (rxn01489, EC 2.5.1.32, 2.5.1.99)
- Geranylgeranyl diphosphate => Copalyl diphosphate (rxn01490, EC 5.5.1.13)
- Geranylgeranyl diphosphate + sn-Glyceryl phosphate <=> PPi + H+ + sn-3-O-(Geranylgeranyl)glycerol 1-phosphate (rxn02903, EC 2.5.1.41)
- Geranylgeranyl diphosphate + sn-3-O-(Geranylgeranyl)glycerol 1-phosphate <=> PPi + 2,3-Bis-O-(geranylgeranyl)glycerol 1-phosphate (rxn03114, EC 2.5.1.42)
- Geranylgeranyl diphosphate => PPi + Taxa-4,11-diene (rxn04179, EC 4.2.3.17)
- Geranylgeranyl diphosphate => syn-Copalyl diphosphate (rxn04185, EC 5.5.1.14)
- Isopentenyldiphosphate + Geranylgeranyl diphosphate => PPi + pendp (rxn05287, EC 2.5.1.81)
- Geranylgeranyl diphosphate + (S)-3-O-geranylgeranylglyceryl phosphate <=> PPi + digeranylgeranylglyceryl phosphate (rxn10485)
- Glycerol-3-phosphate + Geranylgeranyl diphosphate <=> PPi + (S)-3-O-geranylgeranylglyceryl phosphate (rxn10532)
- Glycerol-3-phosphate + Geranylgeranyl diphosphate <=> PPi + sn-3-O-(Geranylgeranyl)glycerol 1-phosphate (rxn11998, EC 2.5.1.41)
- H2O + Geranylgeranyl diphosphate => PPi + Geranylgeraniol (rxn14009, EC 3.1.7.5)
- 2 H2O + Geranylgeranyl diphosphate => PPi + Sclareol (rxn14096, EC 3.1.7.4)
- NADPH + H+ + Geranylgeranyl diphosphate => NADP + Dihydrogeranylgeranyl diphosphate (rxn14142, EC 1.3.1.-)
- Geranylgeranyl diphosphate => Copalyl diphosphate (rxn15607, EC 5.5.1.12)
- 3 NADPH + 4 H+ + Geranylgeranyl diphosphate + Bacteriochlorophyllide b <=> 3 NADP + PPi + Bacterio-chlorophyll b (rxn15927)
- 3 NADPH + 3 H+ + Geranylgeranyl diphosphate + Bacteriochlorophyllide a <=> 3 NADP + PPi + Bacterio-chlorophyll a (rxn15928)
- Geranylgeranyl diphosphate => PPi + Fusicocca-2,10(14)-diene (rxn15987, EC 4.2.3.43)
- 2 Isopentenyldiphosphate + Geranylgeranyl diphosphate => 2 PPi + all-trans-Hexaprenyl diphosphate (rxn16107, EC 2.5.1.82)
- 5 Isopentenyldiphosphate + Geranylgeranyl diphosphate => 5 PPi + Solanesyl diphosphate (rxn16111, EC 2.5.1.85)
- Geranylgeranyl diphosphate => PPi + Elisabethatriene (rxn16529, EC 4.2.3.41)
- Geranylgeranyl diphosphate => Terpentedienyl diphosphate (rxn16560, EC 5.5.1.15)
- Geranylgeranyl diphosphate => Halima-5(6),13-dien-15-yl diphosphate (rxn16561, EC 5.5.1.16)
- 7 Isopentenyldiphosphate + Geranylgeranyl diphosphate => 7 PPi + tritrans,heptacis-Undecaprenyl diphosphate (rxn16578, EC 2.5.1.89)
- H2O + Geranylgeranyl diphosphate => PPi + (13E)-Labda-7,13-dien-15-ol (rxn16714, EC 3.1.7.10)
- Geranylgeranyl diphosphate + DL-Glyceryl 1-phosphate <=> PPi + sn-3-O-(geranylgeranyl)glyceryl 1-phosphate (rxn17641, EC 2.5.1.41)
- Geranylgeranyl diphosphate + sn-3-O-(geranylgeranyl)glyceryl 1-phosphate <=> PPi + 2,3-Bis-O-(geranylgeranyl)glycerol 1-phosphate (rxn17642, EC 2.5.1.42)
- 2 Geranylgeranyl diphosphate + PROT-CYS <=> 2 PPi + 2 S-GERANYLGERANYL-PROTEIN (rxn17647, EC 2.5.1.60)
- H2O + Geranylgeranyl diphosphate => PPi + (E,E)-geranyllinalool (rxn20915, EC 4.2.3.144)
- H2O + Geranylgeranyl diphosphate <=> PPi + Aphidicolan-16beta-ol (rxn20990, EC 4.2.3.42)
- 3 Isopentenyldiphosphate + Geranylgeranyl diphosphate => 3 PPi + all-trans-Heptaprenyl diphosphate (rxn21842, EC 2.5.1.-)
- H2O + Geranylgeranyl diphosphate => (13E)-8alpha-hydroxylabda-13-en-15-yl diphosphate (rxn22126, EC 4.2.1.133)
- Geranylgeranyl diphosphate <=> PPi + ent-Kaurene (rxn22132)
- H2O + Geranylgeranyl diphosphate <=> PPi + Phyllocladan-16alpha-ol (rxn22133)
- Geranylgeranyl diphosphate + PROT-CYS <=> PPi + S-GERANYLGERANYL-PROTEIN (rxn23872, EC 2.5.1.59, 2.5.1.60)
- H+ + Geranylgeranyl diphosphate + Chlorophyllide <=> PPi + GG-chl a (rxn24357, EC 2.5.1.-)
- H+ + Geranylgeranyl diphosphate + Chlorophyllide b <=> PPi + geranylgeranyl-chlorophyll b (rxn24366, EC 2.5.1.-)
- Geranylgeranyl diphosphate + Bacteriochlorophyllide a <=> PPi + geranylgeranyl-bacteriochlorophyll a (rxn25150, EC 2.5.1.133)
- 2 Geranylgeranyl diphosphate => 2 PPi + Phytoene (rxn28800, EC 2.5.1.32)
- 3 H+ + Geranylgeranyl diphosphate <=> syn-CDP (rxn28865)
- PPi + Geranylgeranyl diphosphate => Isopentenyldiphosphate + DMAPP (rxn30110)
- Isopentenyldiphosphate + Geranylgeranyl diphosphate => PPi + Farnesyldiphosphate (rxn30111)
- NADPH + 5 H+ + Geranylgeranyl diphosphate => NADP + Phytyl diphosphate (rxn31424)
- Geranylgeranyl diphosphate + Chlorophyllide <=> PPi + H+ + geranylgeranyl-Chlorophyllide a (rxn35380)
- Geranylgeranyl diphosphate + Chlorophyllide b <=> PPi + H+ + geranylgeranyl-Chlorophyllide b (rxn35382)
- Geranylgeranyl diphosphate + DL-Glyceryl 1-phosphate <=> PPi + sn-3-O-(Geranylgeranyl)glycerol 1-phosphate (rxn39448)
- 2 Geranylgeranyl diphosphate => 2 PPi + 15-cis-Phytoene (rxn40063, EC 2.5.1.32)
- Geranylgeranyl diphosphate + Indoleglycerol phosphate => PPi + Glyceraldehyde3-phosphate + 3-Geranylgeranylindole (rxn40172)
- H+ + Geranylgeranyl diphosphate + Homogentisate => CO2 + PPi + 2-methyl-6-geranylgeranyl-1,4-benzoquinol (rxn40446, EC 2.5.1.116)
- Geranylgeranyl diphosphate => PPi + (-)-spiroviolene (rxn40538, EC 4.2.3.158)
- Geranylgeranyl diphosphate => PPi + (1Z,5Z,9E,12R)-1,5,9-trimethyl-12-(prop-1-en-2-yl)cyclotetradeca-1,5,9-triene (rxn40914, EC 4.2.3.150)
- H+ + Geranylgeranyl diphosphate + bacteriochlorophyllide b <=> PPi + geranylgeranyl bacteriochlorophyllide b (rxn40990)
- Geranylgeranyl diphosphate => PPi + cycloaraneosene (rxn43221, EC 4.2.3.191)
- NADPH + H+ + 2 Geranylgeranyl diphosphate => NADP + 2 PPi + lycopaoctaene (rxn43861)
- H2O + Geranylgeranyl diphosphate => PPi + (R)-nephthenol (rxn43862, EC 4.2.3.149)
- Geranylgeranyl diphosphate => (+)-kolavenyl diphosphate (rxn44163, EC 5.5.1.29)
- Geranylgeranyl diphosphate => (-)-kolavenyl diphosphate (rxn44295, EC 5.5.1.28)
- H2O + Geranylgeranyl diphosphate => PPi + cyclooctat-9-en-7-ol (rxn44832, EC 4.2.3.146)
- Geranylgeranyl diphosphate => PPi + (1RS,3aSR,8aRS)-3a,6-dimethyl-1-(6-methylhepta-2,5-dien-2-yl)-1,2,3,3a,4,7,8,8a-octahydrohydroazulene (rxn45000, EC 4.2.3.180)
- H2O + Geranylgeranyl diphosphate => (13E)-9xi-hydroxy-8a-labda-13-en-15-yl diphosphate (rxn45085, EC 4.2.1.174)
- Geranylgeranyl diphosphate => PPi + (1E,5E,9E)-1,5,9-trimethyl-12-(propan-2-ylidene)cyclotetradeca-1,5,9-triene (rxn45676, EC 4.2.3.148)
- Geranylgeranyl diphosphate <=> PPi + phomopsene (rxn45728)
- H2O + Geranylgeranyl diphosphate <=> PPi + (3E,7E)-dolabella-3,7-dien-18-ol (rxn45771, EC 4.2.3.167)
- Geranylgeranyl diphosphate => (13E)-labda-7,13-dien-15-yl diphosphate (rxn46018, EC 5.5.1.30)
- Geranylgeranyl diphosphate + Menadiol => PPi + MKH2-4 (rxn46302, EC 2.5.1.M22)
- Geranylgeranyl diphosphate <=> PPi + tsukubadiene (rxn46561, EC 4.2.3.159)
- H2O + Geranylgeranyl diphosphate => PPi + (1S,4E,8E,12E)-2,2,5,9,13-pentamethylcyclopentadeca-4,8,12-trien-1-ol (rxn47334, EC 4.2.3.151)
- H2O + Geranylgeranyl diphosphate => ent-8alpha-hydroxylabd-13-en-15-yl diphosphate (rxn47684, EC 4.2.1.173)
- Geranylgeranyl diphosphate => PPi + (3E,7E)-dolathalia-3,7,11-triene (rxn47937, EC 4.2.3.168)
- Geranylgeranyl diphosphate => PPi + rhizathalene A (rxn48319, EC 4.2.3.195)
- H+ + Geranylgeranyl diphosphate + 1-4-Dihydroxy-2-naphthoate => CO2 + PPi + DMKH2-4 (rxn48456)
- Geranylgeranyl diphosphate => mutildienyl diphosphate (rxn50426)
- Geranylgeranyl diphosphate => PPi + cembrene C (rxn51638)
- H2O + Geranylgeranyl diphosphate => PPi + (R)-nephthenol (rxn51639)
- Geranylgeranyl diphosphate => PPi + Neocembrene (rxn51640)
- H+ + Geranylgeranyl diphosphate + bacteriochlorophyllide a <=> PPi + geranylgeranyl-bacteriochlorophyllide a (rxn52770)
- Geranylgeranyl diphosphate => PPi + (-)-spiroviolene (rxn53538)
- Geranylgeranyl diphosphate => PPi + pseudolaratriene (rxn53635)
- H2O + Geranylgeranyl diphosphate => ent-8alpha-hydroxylabd-13-en-15-yl diphosphate (rxn53742)
- H2O + Geranylgeranyl diphosphate => peregrinol diphosphate (rxn53743)
- Geranylgeranyl diphosphate => PPi + beta-pinacene (rxn54422)
- NADH + H+ + 2 Geranylgeranyl diphosphate => NAD + 2 PPi + lycopaoctaene (rxn54576)
- Geranylgeranyl diphosphate <=> PPi + hydropyrene (rxn54629)
- H2O + Geranylgeranyl diphosphate <=> PPi + hydropyrenol (rxn54631)
- Geranylgeranyl diphosphate => PPi + isoelisabethatriene (rxn54632)
- H2O + Geranylgeranyl diphosphate => Phosphate + H+ + (2E,6E,10E)-geranylgeranyl monophosphate (rxn56443)
- 2 Geranylgeranyl diphosphate + a protein that ends with an CCXX sequence <=> 2 PPi (rxn57050)
- H2O + Geranylgeranyl diphosphate => PPi + alpha-cembratriene-ol (rxn57111)
- Geranylgeranyl diphosphate + a protein that ends with a CaaL sequence <=> PPi (rxn58026)
- H2O + Geranylgeranyl diphosphate <=> PPi + hydropyrenol (rxn58392)
- H2O + Geranylgeranyl diphosphate => PPi + beta-cembratriene-ol (rxn58940)
- 2 Geranylgeranyl diphosphate + a protein that ends with an XXCC sequence <=> 2 PPi (rxn59117)
- H2O + Heme + Geranylgeranyl diphosphate <=> PPi + ferroheme oP2 (rxn59670)
- 2 Geranylgeranyl diphosphate + a protein that ends with an XCXC sequence <=> 2 PPi (rxn60004)
- 5 Isopentenyldiphosphate + Geranylgeranyl diphosphate <=> 5 PPi + tri-trans,penta-cis-nonaprenyl diphosphate (rxn60497)
- Geranylgeranyl diphosphate <=> PPi + hydropyrene (rxn60603)
- 6 Isopentenyldiphosphate + Geranylgeranyl diphosphate <=> 6 PPi + tri-trans,hexa-cis-decaprenyl diphosphate (rxn60650)